MNXR202869: reaction in the MetaNetX namespace

Reaction: tRNA(Cys) (MNXM1091271) + S-disulfanyl-L-cysteine (MNXM1410529) + ATP (MNXM3) = diphosphate (MNXM11) + (S)-disulfanyl-L-cysteinyl-tRNA(Cys) (MNXM1563449) + AMP (MNXM728294)
Not balanced or not checked.

The same reaction in each source database:
- Rhea 78651: S-disulfanyl-L-cysteine + tRNA(Cys) + ATP = (S)-disulfanyl-L-cysteinyl-tRNA(Cys) + AMP + diphosphate
